Organism: Nitratidesulfovibrio vulgaris (strain ATCC 29579 / DSM 644 / CCUG 34227 / NCIMB 8303 / VKM B-1760 / Hildenborough) (Desulfovibrio vulgaris)

Sub-pathway: UDP from UMP (UMPK route)
Step 1 of 1: Uridylate kinase, gene pyrH (DVU_0871), UniProt Q72DQ8, EC 2.7.4.22
  UMP + ATP = UDP + ADP [RHEA:24400]
  Regulation: Inhibited by UTP.
  Location: Cytoplasm
  Evidence for the pathway: by sequence model

Sub-pathway: CTP from UDP
Step 2 of 2: CTP synthase, gene pyrG (DVU_1623), UniProt Q72BL2, EC 6.3.4.2
  UTP + L-glutamine + ATP + H2O = CTP + L-glutamate + ADP + phosphate + 2 H(+) [RHEA:26426]
  L-glutamine + H2O = L-glutamate + NH4(+) [RHEA:15889]
  UTP + NH4(+) + ATP = CTP + ADP + phosphate + 2 H(+) [RHEA:16597]
  Regulation: Allosterically activated by GTP, when glutamine is the substrate; GTP has no effect on the reaction when ammonia is the substrate. The allosteric effector GTP functions by stabilizing the protein conformation that binds the tetrahedral intermediate(s) formed during glutamine hydrolysis. Inhibited by the product CTP, via allosteric rather than competitive inhibition.
  Evidence for the pathway: by sequence model

Pathway: CTP biosynthesis via de novo pathway (pyrimidine metabolism) in Nitratidesulfovibrio vulgaris (strain ATCC 29579 / DSM 644 / CCUG 34227 / NCIMB 8303 / VKM B-1760 / Hildenborough) (Desulfovibrio vulgaris).
